Glycan: (Gal)2 (GlcNAc)5 (Man)3 (Neu5Ac)1 (Asn)1
KEGG glycan G10849

Properties
Mass: 2117.9 (Asn)
Composition: (Gal)2 (GlcNAc)5 (Man)3 (Neu5Ac)1 (Asn)1

Cross-references
CCSD
GlyTouCan: G25140TA
JCGGDB: JCGG-STR000091
